Compound: Amantadine
KEGG compound C06818

Properties:
Formula: C10H17N
Exact mass: 151.1361
Mol weight: 151.25

Comment:
Same as: D07441

Cross-references:
CAS: 768-94-5
PubChem: 9036
ChEBI: 2618
PDB-CCD: 308[PDBj]
NIKKAJI: J6.971J
